Pathway: lipid IV(A) biosynthesis
Organism: Haemophilus influenzae (strain PittEE)

Class: Glycolipid biosynthesis

Sub-pathway: lipid IV(A) from (3R)-3-hydroxytetradecanoyl-[acyl-carrier-protein] and UDP-N-acetyl-alpha-D-glucosamine
Step 1 of 6: Acyl-[acyl-carrier-protein]--UDP-N-acetylglucosamine O-acyltransferase, gene lpxA (CGSHiEE_06775), UniProt A5UD43, EC 2.3.1.129
  a (3R)-hydroxyacyl-[ACP] + UDP-N-acetyl-alpha-D-glucosamine = a UDP-3-O-[(3R)-3-hydroxyacyl]-N-acetyl-alpha-D-glucosamine + holo-[ACP] [RHEA:67812]
  Location: Cytoplasm
  Function: Involved in the biosynthesis of lipid A, a phosphorylated glycolipid that anchors the lipopolysaccharide to the outer membrane of the cell.
  Evidence for the pathway: by sequence model
Step 2 of 6: UDP-3-O-acyl-N-acetylglucosamine deacetylase, gene lpxC (CGSHiEE_06325), UniProt A5UCW3, EC 3.5.1.108
  a UDP-3-O-[(3R)-3-hydroxyacyl]-N-acetyl-alpha-D-glucosamine + H2O = a UDP-3-O-[(3R)-3-hydroxyacyl]-alpha-D-glucosamine + acetate [RHEA:67816]
  Cofactors: Zn(2+)
  Evidence for the pathway: by sequence model
Step 4 of 6: UDP-2,3-diacylglucosamine hydrolase, gene lpxH (CGSHiEE_08445), UniProt A5UDZ1, EC 3.6.1.54
  UDP-2-N,3-O-bis[(3R)-3-hydroxytetradecanoyl]-alpha-D-glucosamine + H2O = 2-N,3-O-bis[(3R)-3-hydroxytetradecanoyl]-alpha-D-glucosaminyl 1-phosphate + UMP + 2 H(+) [RHEA:25213]
  Cofactors: Mn(2+)
  Location: Cell inner membrane; Peripheral membrane protein; Cytoplasmic side
  Function: Hydrolyzes the pyrophosphate bond of UDP-2,3-diacylglucosamine to yield 2,3-diacylglucosamine 1-phosphate (lipid X) and UMP by catalyzing the attack of water at the alpha-P atom. Involved in the biosynthesis of lipid A, a phosphorylated glycolipid that anchors the lipopolysaccharide to the outer membrane of the cell.
  Evidence for the pathway: by sequence model
Step 6 of 6: Tetraacyldisaccharide 4'-kinase, gene lpxK (CGSHiEE_03005), UniProt A5UB80, EC 2.7.1.130
  a lipid A disaccharide + ATP = a lipid IVA + ADP + H(+) [RHEA:67840]
  Function: Transfers the gamma-phosphate of ATP to the 4'-position of a tetraacyldisaccharide 1-phosphate intermediate (termed DS-1-P) to form tetraacyldisaccharide 1,4'-bis-phosphate (lipid IVA).
  Evidence for the pathway: by sequence model
